Butirosin biosynthesis in Niallia circulans (Bacillus circulans)

Class: Antibiotic biosynthesis

Member: Neamine transaminase BtrB, gene btrB, UniProt Q4H4F5, EC 2.6.1.93
  neamine + 2-oxoglutarate = 6'-oxoparomamine + L-glutamate [RHEA:34039] PMID:17206729
  Cofactors: pyridoxal 5'-phosphate
  Evidence for the pathway: experimental (PMID:17206729)
Member: 2-deoxy-scyllo-inosose synthase, gene btrC, UniProt Q9S5E2, EC 4.2.3.124
  D-glucose 6-phosphate = 2-deoxy-L-scyllo-inosose + phosphate [RHEA:33071] PMID:15788164, PMID:9207913, PMID:9972266
  Cofactors: NAD(+), Co(2+)
  Regulation: Strongly inhibited by EDTA, zinc and Cu(2+).
Member: 2'-N-acetylparomamine deacetylase, gene btrD, UniProt Q4H4F3, EC 3.5.1.112
  2'-N-acetylparomamine + H2O = paromamine + acetate [RHEA:34031] PMID:17226887
  Cofactors: Zn(2+)
Member: Gamma-L-glutamyl-butirosin B gamma-glutamyl cyclotransferase, gene btrG, UniProt Q4H4F0, EC 4.3.2.6
  gamma-L-glutamyl-butirosin B = butirosin B + 5-oxo-L-proline [RHEA:33995] PMID:17462573
  Evidence for the pathway: experimental (PMID:17462573)
Member: Ribostamycin:4-(gamma-L-glutamylamino)-(S)-2-hydroxybutanoyl-[BtrI acyl-carrier protein] 4-(gamma-L-glutamylamino)-(S)-2-hydroxybutanoate transferase, gene btrH, UniProt Q4H4E9, EC 2.3.2.19
  4-(gamma-L-glutamylamino)-(2S)-2-hydroxybutanoyl-[BtrI ACP] + ribostamycin = gamma-L-glutamyl-butirosin B + holo-[BtrI ACP] + H(+) [RHEA:53964] PMID:17462573
  Evidence for the pathway: experimental (PMID:17462573)
Member: [Butirosin acyl-carrier protein]--L-glutamate ligase, gene btrJ, UniProt Q4H4E7, EC 6.2.1.39
  holo-[BtrI ACP] + L-glutamate + ATP = gamma-L-glutamyl-[BtrI ACP] + ADP + phosphate [RHEA:53948] PMID:15975512
  4-aminobutanoyl-[BtrI ACP] + L-glutamate + ATP = 4-(gamma-L-glutamylamino)butanoyl-[BtrI ACP] + ADP + phosphate + H(+) [RHEA:53952] PMID:15975512
  Cofactors: Mg(2+), Mn(2+)
  Evidence for the pathway: experimental (PMID:15975512)
Member: L-glutamyl-[BtrI acyl-carrier protein] decarboxylase, gene btrK, UniProt Q2L4H3, EC 4.1.1.95
  gamma-L-glutamyl-[BtrI ACP] + H(+) = 4-aminobutanoyl-[BtrI ACP] + CO2 [RHEA:53956] PMID:15975512
  Cofactors: pyridoxal 5'-phosphate
  Evidence for the pathway: experimental (PMID:15975512)
Member: Neamine phosphoribosyltransferase, gene btrL, UniProt Q4H4F7, EC 2.4.2.49
  neamine + 5-phospho-alpha-D-ribose 1-diphosphate = 5''-phosphoribostamycin + diphosphate [RHEA:34043] PMID:17482823
  Cofactors: a divalent metal cation
  Evidence for the pathway: experimental (PMID:17482823)
Member: 2-deoxystreptamine N-acetyl-D-glucosaminyltransferase, gene btrM, UniProt Q4H4F8, EC 2.4.1.283
  2-deoxystreptamine + UDP-N-acetyl-alpha-D-glucosamine = 2'-N-acetylparomamine + UDP + H(+) [RHEA:33947]
  Evidence for the pathway: experimental (PMID:15701005)
Member: S-adenosyl-L-methionine-dependent 2-deoxy-scyllo-inosamine dehydrogenase, gene btrN, UniProt Q8G907, EC 1.1.99.38
  2-deoxy-scyllo-inosamine + S-adenosyl-L-methionine = 3-amino-2,3-dideoxy-scyllo-inosose + 5'-deoxyadenosine + L-methionine + H(+) [RHEA:34275] PMID:18001019, PMID:18672902
  Cofactors: [4Fe-4S] cluster
  Evidence for the pathway: experimental (PMID:18001019)
Member: 4-(gamma-L-glutamylamino)butanoyl-[BtrI acyl-carrier protein] monooxygenase BtrO, gene btrO, UniProt Q4H4E5, EC 1.14.14.13
  4-(gamma-L-glutamylamino)butanoyl-[BtrI ACP] + FMNH2 + O2 = 4-(gamma-L-glutamylamino)-(2S)-2-hydroxybutanoyl-[BtrI ACP] + FMN + H2O + H(+) [RHEA:53960] PMID:15975512
  Evidence for the pathway: experimental (PMID:15975512)
Member: 5''-phosphoribostamycin phosphatase, gene btrP, UniProt Q4H4E4, EC 3.1.3.88
  5''-phosphoribostamycin + H2O = ribostamycin + phosphate [RHEA:33971] PMID:17482823
  Function: Catalyzes dephosphorylation of 5''-phosphoribostamycin to generate ribostamycinin the biosynthetic pathway of butirosin.
  Evidence for the pathway: experimental (PMID:17482823)
Member: L-glutamine:2-deoxy-scyllo-inosose aminotransferase, gene btrR, UniProt Q8G8Y2, EC 2.6.1.100, 2.6.1.101
  2-deoxy-L-scyllo-inosose + L-glutamine = 2-deoxy-scyllo-inosamine + 2-oxoglutaramate [RHEA:34147] PMID:12374384, PMID:12478783, PMID:15839685
  3-amino-2,3-dideoxy-scyllo-inosose + L-glutamine = 2-deoxystreptamine + 2-oxoglutaramate [RHEA:34151] PMID:12374384, PMID:12478783, PMID:15839685
  Cofactors: pyridoxal 5'-phosphate
Member: 4-(gamma-L-glutamylamino)butanoyl-[BtrI acyl-carrier protein] monooxygenase BtrO, gene btrV, UniProt Q4H4E3, EC 1.14.14.13
  4-(gamma-L-glutamylamino)butanoyl-[BtrI ACP] + FMNH2 + O2 = 4-(gamma-L-glutamylamino)-(2S)-2-hydroxybutanoyl-[BtrI ACP] + FMN + H2O + H(+) [RHEA:53960] PMID:15975512
  Function: NAD(P)H:FMN oxidoreductase component of a two-component system involved in the biosynthesis of the side chain of the aminoglycoside antibiotics in the biosynthetic pathway of butirosin. Together with BtrO, mediates hydroxylation of gamma-L-Glu-GABA-S-BtrI.
  Evidence for the pathway: experimental (PMID:15975512)
